FOXF2 acts as a crucial molecule in tumours and embryonic development
FOXF2 acts as a crucial molecule in tumours and embryonic development. Weihan He, et al. Cell Death Dis. 2020 Jun;11(6):424. PMC7275069, F2

In mice, TGF-β can activate the expression of Noxa protein and inhibit EGF-mediated survival signal transduction by upregulating FOXF2 expression to achieve apoptosis of cancer cells. FOXF2 can be upregulated by MAZ and mediate the function of MAZ on promoting the proliferation of cancer cells. FOXF2 can also directly inhibit the expression of P21 and promote the proliferation of tumour cells in mice. FOXF2 inhibits proliferation by inhibiting the CDK2-RB-E2F cascade or the Wnt/β-catenin pathway. FOXF2 mediates the effect of SP1 to inhibit proliferation. FOXF2 can downregulate the expression of FOXC2 to inhibit the proliferation and EMT of tumour cells. FOXF2 can promote EMT by downregulating the expression of E-cadherin and miR-200 and by upregulating vimentin expression. FOXF2 can also inhibit Twist 1 or downregulate β-catenin to inhibit EMT. FOXF2 promotes tumour metastasis by activating the BMP/SMAD pathway, and it inhibits lymphatic metastasis by inhibiting the VEGF-C/VEGFR-3 pathway. To inhibit the migration of tumours, FOXF2 downregulates the expression of Wnt5a or inhibits the degradation of ECM by activating TIMP3. EMT, epithelial–mesenchymal transition; Zeb1, zinc finger E-box-binding homeobox 1; MAZ, Myc-associated zinc finger protein; LSD1, lysine-specific demethylase 1; Wnt5a, wingless-type MMTV integration site family member 5a; VEGFR3, vascular endothelial growth factor receptor 3; TIMP3, tissue inhibitor of metalloproteinase 3; and ECM, extracellular matrix.

Candidate Homo sapiens genes, from OCR of the figure and alias matching: FOXC2, VEGFC, TWIST1, WNT5A, CTNNB1, ZEB1, TIMP3, MAZ, SP1, FOXF2, CDH1
